Organism: Homo sapiens

Ligands in cell-cell communication lists:
1. NRXN1 (Neurexin-1): listed by Baccin 2019 (via LIANA), CellChatDB (via LIANA), CellChatDB v2, ConnectomeDB2025, LIANA consensus, NeuronChatDB, NicheNet v2, OmniPath ligrecextra; NRXN signalling; cell-cell contact; KEGG: hsa04514; Synaptic adhesion molecule; inferred from the human pair; PMID 17042500, 33758193, 8576240, 9325340
2. NRXN3 (Neurexin-3): listed by Baccin 2019 (via LIANA), CellChatDB (via LIANA), CellChatDB v2, Cellinker (via LIANA), LIANA consensus, NeuronChatDB, NicheNet v2, OmniPath ligrecextra; NRXN signalling; cell-cell contact; KEGG: hsa04514; Synaptic adhesion molecule; PMID 8576240
3. NRXN2 (Neurexin-2): listed by Baccin 2019 (via LIANA), CellChatDB (via LIANA), CellChatDB v2, LIANA consensus, NeuronChatDB, NicheNet v2, OmniPath ligrecextra; most lists have ligand and receptor the other way round; NRXN signalling; cell-cell contact; KEGG: hsa04514; Synaptic adhesion molecule; PMID 8576240
4. CD2 (T-cell surface antigen CD2): listed by Cellinker (via LIANA), NicheNet v2
5. GDF15 (Growth/differentiation factor 15): listed by NicheNet v1; predicted
6. PTPRD (Receptor-type tyrosine-protein phosphatase delta): listed by ConnectomeDB2025; inferred from the human pair; PMID 33758193

Receptor: NLGN3
Protein name: Neuroligin-3